OptFlux repository model iCAC490: Fructose and mannose metabolism|fructose and mannose metabolism
Organism: Clostridium acetobutylicum ATCC 824
5 reactions and 5 genes.

- ATP + D-Fructose → ADP + 0.84 H+ + D-Fructose 6-phosphate in the cytoplasm. ATP:D-fructose 6-phosphotransferase (EC 2.7.1.4, 2.7.1.4), encoded by CAC0424|CAC1523.
- GDP-mannose ⇌ H2O + GDP-4-dehydro-6-deoxy-D-mannose in the cytoplasm. GDP-mannose 4,6-hydro-lyase (EC 4.2.1.47), encoded by CAC2180.
- Mannitol + Protein N(pi)-phospho-L-histidine ⇌ D-Mannitol 1-phosphate + Protein histidine in the cytoplasm. Protein-N(pai)-phosphohistidine:sugar N(pai)-phosphotransferase (EC 2.7.1.69), encoded by CAC0154|CAC0156.
- D-Fructose + Protein N(pi)-phospho-L-histidine ⇌ D-Fructose 1-phosphate + Protein histidine in the cytoplasm. Protein-N(pai)-phosphohistidine:sugar N(pai)-phosphotransferase (EC 2.7.1.69), encoded by CAC0233|CAC0234.
- NADP+ + Sorbitol 6-phosphate ⇌ NADPH + 1.11 H+ + Sorbose 1-phosphate in the cytoplasm. NaN (EC 1.1.1.-), encoded by CAC3298|CAC3299.